Reaction: losartan + H(+) + O2 + NADPH = NADP(+) + Losartan-M1 + H2O
Mass and charge balanced.
Compounds:
- losartan (MNXM1108372; chebi:6541), C22H23ClN6O, charge 0, SMILES CCCCC1=NC(Cl)=C(CO)N1CC1=CC=C(C2=CC=CC=C2C2=NN=NN2)C=C1
- H(+) (MNXM1; mnx:PROTON), H, charge 1, SMILES [H+]
- O2 (MNXM735438; chebi:15379), O2, charge 0, SMILES O=O
- NADPH (MNXM738702; chebi:57783), C21H26N7O17P3, charge -4, SMILES NC(=O)C1=CN([C@@H]2O[C@H](COP(=O)([O-])OP(=O)([O-])OC[C@H]3O[C@@H](N4C=NC5=C4N=CN=C5N)[C@H](OP(=O)([O-])[O-])[C@@H]3O)[C@@H](O)[C@H]2O)C=CC1
- NADP(+) (MNXM5; chebi:58349), C21H25N7O17P3, charge -3, SMILES NC(=O)C1=CC=C[N+]([C@@H]2O[C@H](COP(=O)([O-])OP(=O)([O-])OC[C@H]3O[C@@H](N4C=NC5=C4N=CN=C5N)[C@H](OP(=O)([O-])[O-])[C@@H]3O)[C@@H](O)[C@H]2O)=C1
- Losartan-M1 (MNXM744775; biggM:lstnm1), C22H23ClN6O2, charge 0, SMILES CCCCC1=NC(Cl)=C(CO)N1C(O)C1=CC=C(C2=CC=CC=C2C2=NN=NN2)C=C1
- H2O (WATER; mnx:WATER), H2O, charge 0, SMILES [H]O[H]

The same reaction in each source database:
- BiGG: H2O H2O + Nicotinamide adenine dinucleotide phosphate + Losartan-M1 = H+ + Nicotinamide adenine dinucleotide phosphate - reduced + O2 O2 + Losartan

Names: Oxidation of losartan to Losartan-M1 in hepatocytes

Source identifiers: BiGG LSTNM1hr
MetaNetX MNXR159462
